RHEA:77583: 1-octadecanoylglycerol + (9Z)-octadecenoyl-CoA = 1-octadecanoyl-3-(9Z-octadecenoyl)-glycerol + CoA

Participants:
- 1-octadecanoylglycerol [1-monostearoylglycerol]: CHEBI:75555; formula C21H42O4, charge 0; SMILES CCCCCCCCCCCCCCCCCC(=O)OCC(O)CO
- (9Z)-octadecenoyl-CoA [oleoyl-CoA(4−)]: CHEBI:57387; formula C39H64N7O17P3S, charge -4; SMILES CCCCCCCC/C=C\CCCCCCCC(=O)SCCNC(=O)CCNC(=O)[C@H](O)C(C)(C)COP(=O)([O-])OP(=O)([O-])OC[C@H]1O[C@@H](n2cnc3c(N)ncnc32)[C@H](O)[C@@H]1OP(=O)([O-])[O-]
- 1-octadecanoyl-3-(9Z-octadecenoyl)-glycerol [1-stearoyl-3-oleoylglycerol]: CHEBI:197407; formula C39H74O5, charge 0; SMILES CCCCCCCC/C=C\CCCCCCCC(=O)OCC(O)COC(=O)CCCCCCCCCCCCCCCCC
- CoA [coenzyme A(4−)]: CHEBI:57287; formula C21H32N7O16P3S, charge -4; SMILES CC(C)(COP(=O)([O-])OP(=O)([O-])OC[C@H]1O[C@@H](n2cnc3c(N)ncnc32)[C@H](O)[C@@H]1OP(=O)([O-])[O-])[C@@H](O)C(=O)NCCC(=O)NCCS
Reaction SMILES (left to right): CCCCCCCCCCCCCCCCCC(=O)OCC(O)CO.CCCCCCCC/C=C\CCCCCCCC(=O)SCCNC(=O)CCNC(=O)[C@H](O)C(C)(C)COP(=O)([O-])OP(=O)([O-])OC[C@H]1O[C@@H](N2C=NC3=C2N=CN=C3N)[C@H](O)[C@@H]1OP(=O)([O-])[O-]>>CCCCCCCC/C=C\CCCCCCCC(=O)OCC(O)COC(=O)CCCCCCCCCCCCCCCCC.CC(C)(COP(=O)([O-])OP(=O)([O-])OC[C@H]1O[C@@H](N2C=NC3=C2N=CN=C3N)[C@H](O)[C@@H]1OP(=O)([O-])[O-])[C@@H](O)C(=O)NCCC(=O)NCCS
Status: approved, chemically balanced.
Specific form of: a 1-acylglycerol + an acyl-CoA = a 1,3-diacylglycerol + CoA (RHEA:77571)

Enzymes curated in Swiss-Prot (5 proteins, 3 organisms):
- Mus musculus (Mouse): Mogat2, 2-acylglycerol O-acyltransferase 2 (Q80W94; physiological direction left-to-right; experimental; PMID:12730219); Mogat1, 2-acylglycerol O-acyltransferase 1 (Q91ZV4; physiological direction left-to-right; curator inference; PMID:12621063)
- Bos taurus (Bovine): MOGAT1, 2-acylglycerol O-acyltransferase 1 (Q70VZ7; physiological direction left-to-right; by similarity)
- Homo sapiens (Human): MOGAT2, 2-acylglycerol O-acyltransferase 2 (Q3SYC2; physiological direction left-to-right; curator inference; PMID:12621063); MOGAT1, 2-acylglycerol O-acyltransferase 1 (Q96PD6; physiological direction left-to-right; by similarity)

Literature: PMID:12621063, PMID:12730219
